A human gene variant entry

Variations
mutations; OmimVar: 600291

Networks
Thermogenesis (nt06529)

Diseases
Genetic obesity (H02106)

Name of this variant: ADCY3 mutation
KEGG variant 109v1, Homo sapiens
Type: Loss of function
Gene: ADCY3  adenylate cyclase type 3 isoform 2

References
Grarup N et al. Loss-of-function variants in ADCY3 increase risk of obesity and type 2 diabetes. Nat Genet 50:172-174 (2018) doi:10.1038/s41588-017-0022-7
